2,5-dihydroxybenzoic acid
organism not stated, Comparative Toxicogenomics Database, MeSH C010925

Interactions in context:
- 2,5-dihydroxybenzoic acid inhibits the reaction [XDH protein results in increased abundance of Reactive Oxygen Species] (PMID 3840323)
